Type: protein
Organism: Homo sapiens

Curated causal relations that act on it:
1. PRKACA (cAMP-dependent protein kinase catalytic subunit alpha) up-regulates [this protein] by phosphorylation at Ser287 (EICQRRTsYLPSEIM).
  Evidence (PMID 18976636; Homo sapiens): Pka activation induced an increase of kir7.1 currents. This effect was absent in mutant kir7.1 channels lacking pka consensus site (287)s
2. 4-aminopyridine (small molecule) down-regulates the activity of [this protein] by chemical inhibition.
  Evidence (PMID 9620703; Homo sapiens, HEK-293 cell): Figure 4 shows the response of Kir7.1 to increasing [Ba2+]o. The EC50 for Ba2+ block was 1 mM (Figure 4C), independent of the type of cell in which the channel was expressed. Other known inward rectifier K+ channels are sensitive to inhibition at much lower concentrations
3. barium(2+) (chemical) down-regulates the activity of [this protein] by chemical inhibition.
  Evidence (PMID 9620703; Homo sapiens, HEK-293 cell): Figure 4 shows the response of Kir7.1 to increasing [Ba2+]o. The EC50 for Ba2+ block was 1 mM (Figure 4C), independent of the type of cell in which the channel was expressed. Other known inward rectifier K+ channels are sensitive to inhibition at much lower concentrations
4. caesium(1+) (chemical) down-regulates the activity of [this protein] by chemical inhibition.
  Evidence (PMID 9620703; Homo sapiens, HEK-293 cell): Figure 4 shows the response of Kir7.1 to increasing [Ba2+]o. The EC50 for Ba2+ block was 1 mM (Figure 4C), independent of the type of cell in which the channel was expressed. Other known inward rectifier K+ channels are sensitive to inhibition at much lower concentrations
5. PRKCA (Protein kinase C alpha type) down-regulates [this protein] by phosphorylation at Ser201 (TRPSPLTsVRVSAVL).
  Evidence (PMID 18976636; Homo sapiens): After pharmacological pkc activation, kir7.1 currents were strongly inhibited. Co-application of pkc inhibitors attenuated this effect. Inactivation of pkc consensus sites also strongly attenuated the effect with a single site ((201)s) being essential for almost the total pkc sensitivity.

Regulated entity: KCNJ13
Identifier: O60928
Protein name: Inward rectifier potassium channel 13